A mathematical model

Component drug
  values: ical_rescale = 1, ikr_rescale = 1
Component parameters
  epi = 1
  R = 8314
  Frdy = 96485
  Temp = 310
  FoRT = Frdy / (R * Temp)
  Cmem = 1.381e-10
  Qpow = (Temp - 310) / 10
  cellLength = 100
  cellRadius = 10.25
  junctionLength = 0.16
  junctionRadius = 0.015
  distSLcyto = 0.45
  distJuncSL = 0.5
  DcaJuncSL = 1.64e-06
  DcaSLcyto = 1.22e-06
  DnaJuncSL = 1.09e-05
  DnaSLcyto = 1.79e-05
  Vcell = pi * cellRadius^2 * cellLength * 1e-15
  Vmyo = 0.65 * Vcell
  Vsr = 0.035 * Vcell
  Vsl = 0.02 * Vcell
  Vjunc = 0.0539 * 0.01 * Vcell
  SAjunc = 20150 * pi * 2 * junctionLength * junctionRadius
  SAsl = pi * 2 * cellRadius * cellLength
  J_ca_juncsl = 8.2413e-13
  J_ca_slmyo = 3.2743e-12
  J_na_juncsl = 1.8313e-14
  J_na_slmyo = 1.6386e-12
  Fjunc = 0.11
  Fsl = 1 - Fjunc
  Fjunc_CaL = 0.9
  Fsl_CaL = 1 - Fjunc_CaL
  Cli = 15
  Clo = 150
  Ko = 5.4
  Nao = 140
  Cao = 1.8
  Mgi = 1
  ena_junc = 1 / FoRT * ln(Nao / Na_j)
  ena_sl = 1 / FoRT * ln(Nao / Na_sl)
  ek = 1 / FoRT * ln(Ko / K_i)
  eca_junc = 1 / FoRT / 2 * ln(Cao / Ca_j)
  eca_sl = 1 / FoRT / 2 * ln(Cao / Ca_sl)
  ecl = 1 / FoRT * ln(Cli / Clo)
  GNa = 23
  GNaB = 0.000597
  IbarNaK = 1 * 1.8
  KmNaip = 11
  KmKo = 1.5
  Q10NaK = 1.63
  Q10KmNai = 1.39
  pNaK = 0.01833
  gkp = 2 * 0.001
  GClCa = 0.5 * 0.109625
  GClB = 1 * 0.009
  KdClCa = 0.1
  pNa = 0.5 * 1.5e-08 * ical_rescale
  pCa = 0.5 * 0.00054 * ical_rescale
  pK = 0.5 * 2.7e-07 * ical_rescale
  Q10CaL = 1.8
  IbarNCX = 1 * 4.5
  KmCai = 0.00359
  KmCao = 1.3
  KmNai = 12.29
  KmNao = 87.5
  ksat = 0.32
  nu = 0.27
  Kdact = 0.00015
  Q10NCX = 1.57
  IbarSLCaP = 0.0673
  KmPCa = 0.0005
  GCaB = 0.0005513
  Q10SLCaP = 2.35
  Q10SRCaP = 2.6
  Vmax_SRCaP = 0.0053114
  Kmf = 0.000246
  Kmr = 1.7
  hillSRCaP = 1.787
  ks = 25
  koCa = 10
  kom = 0.06
  kiCa = 0.5
  kim = 0.005
  ec50SR = 0.45
  Bmax_Naj = 7.561
  Bmax_Nasl = 1.65
  koff_na = 0.001
  kon_na = 0.0001
  Bmax_TnClow = 0.07
  koff_tncl = 0.0196
  kon_tncl = 32.7
  Bmax_TnChigh = 0.14
  koff_tnchca = 3.2e-05
  kon_tnchca = 2.37
  koff_tnchmg = 0.00333
  kon_tnchmg = 0.003
  Bmax_CaM = 0.024
  koff_cam = 0.238
  kon_cam = 34
  Bmax_myosin = 0.14
  koff_myoca = 0.00046
  kon_myoca = 13.8
  koff_myomg = 5.7e-05
  kon_myomg = 0.0157
  Bmax_SR = 19 * 0.0009
  koff_sr = 0.06
  kon_sr = 100
  Bmax_SLlowsl = 0.0374 * Vmyo / Vsl
  Bmax_SLlowj = 0.0046 * Vmyo / Vjunc * 0.1
  koff_sll = 1.3
  kon_sll = 100
  Bmax_SLhighsl = 0.0134 * Vmyo / Vsl
  Bmax_SLhighj = 0.00165 * Vmyo / Vjunc * 0.1
  koff_slh = 0.03
  kon_slh = 100
  Bmax_Csqn = 0.14 * Vmyo / Vsr
  koff_csqn = 65
  kon_csqn = 100
Component I_Na
  values: m = 0.00140563, h = 0.9867, j = 0.991562
  mss = 1 / (1 + exp((-(56.86 + V_m)) / 9.03))^2
  taum = 0.1292 * exp(-((V_m + 45.79) / 15.54)^2) + 0.06487 * exp(-((V_m - 4.823) / 51.12)^2)
  ah = {0 if V_m >= -40; otherwise 0.057 * exp((-(V_m + 80)) / 6.8)}
  bh = {0.77 / (0.13 * (1 + exp((-(V_m + 10.66)) / 11.1))) if V_m >= -40; otherwise 2.7 * exp(0.079 * V_m) + 310000 * exp(0.3485 * V_m)}
  tauh = 1 / (ah + bh)
  hss = 1 / (1 + exp((V_m + 71.55) / 7.43))^2
  aj = {0 if V_m >= -40; otherwise ((-25428) * exp(0.2444 * V_m) - 6.948e-06 * exp((-0.04391) * V_m)) * (V_m + 37.78) / (1 + exp(0.311 * (V_m + 79.23)))}
  bj = {0.6 * exp(0.057 * V_m) / (1 + exp((-0.1) * (V_m + 32))) if V_m >= -40; otherwise 0.02424 * exp((-0.01052) * V_m) / (1 + exp((-0.1378) * (V_m + 40.14)))}
  tauj = 1 / (aj + bj)
  jss = 1 / (1 + exp((V_m + 71.55) / 7.43))^2
  d(m)/dtime = (mss - m) / taum
  d(h)/dtime = (hss - h) / tauh
  d(j)/dtime = (jss - j) / tauj
  I_Na_junc = Fjunc * GNa * m^3 * h * j * (V_m - ena_junc)
  I_Na_sl = Fsl * GNa * m^3 * h * j * (V_m - ena_sl)
  I_Na = I_Na_junc + I_Na_sl
Component I_NaBK
  I_nabk_junc = Fjunc * GNaB * (V_m - ena_junc)
  I_nabk_sl = Fsl * GNaB * (V_m - ena_sl)
  I_nabk = I_nabk_junc + I_nabk_sl
Component I_NaK
  sigma = (exp(Nao / 67.3) - 1) / 7
  fnak = 1 / (1 + 0.1245 * exp((-0.1) * V_m * FoRT) + 0.0365 * sigma * exp((-V_m) * FoRT))
  I_nak_junc = Fjunc * IbarNaK * fnak * Ko / (1 + (KmNaip / Na_j)^4) / (Ko + KmKo)
  I_nak_sl = Fsl * IbarNaK * fnak * Ko / (1 + (KmNaip / Na_sl)^4) / (Ko + KmKo)
  I_nak = I_nak_junc + I_nak_sl
Component I_Kr
  values: x_kr = 0.00864139
  gkr = 0.035 * sqrt(Ko / 5.4)
  xrss = 1 / (1 + exp((-(V_m + 10)) / 5))
  tauxr = 550 / (1 + exp((-22 - V_m) / 9)) * 6 / (1 + exp((V_m - (-11)) / 9)) + 230 / (1 + exp((V_m - (-40)) / 20))
  d(x_kr)/dtime = (xrss - x_kr) / tauxr
  rkr = 1 / (1 + exp((V_m + 74) / 24))
  I_kr = gkr * ikr_rescale * x_kr * rkr * (V_m - ek)
Component I_Kp
  kp_kp = 1 / (1 + exp(7.488 - V_m / 5.98))
  I_kp_junc = Fjunc * gkp * kp_kp * (V_m - ek)
  I_kp_sl = Fsl * gkp * kp_kp * (V_m - ek)
  I_kp = I_kp_junc + I_kp_sl
Component I_Ks
  values: x_ks = 0.00541203
  eks = 1 / FoRT * ln((Ko + pNaK * Nao) / (K_i + pNaK * Na_i))
  gks_junc = 0.0035
  gks_sl = 0.0035
  xsss = 1 / (1 + exp((-(V_m + 3.8)) / 14.25))
  tauxs = 990.1 / (1 + exp((-(V_m + 2.436)) / 14.12))
  d(x_ks)/dtime = (xsss - x_ks) / tauxs
  I_ks_junc = Fjunc * gks_junc * x_ks^2 * (V_m - eks)
  I_ks_sl = Fsl * gks_sl * x_ks^2 * (V_m - eks)
  I_ks = I_ks_junc + I_ks_sl
Component I_to
  values: x_to_s = 0.00405157, y_to_s = 0.994551, x_to_f = 0.00405157, y_to_f = 0.994551
  GtoSlow = {1 * 0.13 * 0.12 if epi = 1; otherwise 0.13 * 0.3 * 0.964}
  GtoFast = {1 * 0.13 * 0.88 if epi = 1; otherwise 0.13 * 0.3 * 0.036}
  xtoss = 1 / (1 + exp((-(V_m - 19)) / 13))
  ytoss = 1 / (1 + exp((V_m + 19.5) / 5))
  tauxtos = 9 / (1 + exp((V_m + 3) / 15)) + 0.5
  tauytos = 800 / (1 + exp((V_m + 60) / 10)) + 30
  d(x_to_s)/dtime = (xtoss - x_to_s) / tauxtos
  d(y_to_s)/dtime = (ytoss - y_to_s) / tauytos
  I_tos = GtoSlow * x_to_s * y_to_s * (V_m - ek)
  tauxtof = 8.5 * exp(-((V_m + 45) / 50)^2) + 0.5
  tauytof = 85 * exp((-(V_m + 40)^2) / 220) + 7
  d(x_to_f)/dtime = (xtoss - x_to_f) / tauxtof
  d(y_to_f)/dtime = (ytoss - y_to_f) / tauytof
  I_tof = GtoFast * x_to_f * y_to_f * (V_m - ek)
  I_to = I_tos + I_tof
Component I_Ki
  aki = 1.02 / (1 + exp(0.2385 * (V_m - ek - 59.215)))
  bki = (0.49124 * exp(0.08032 * (V_m + 5.476 - ek)) + exp(0.06175 * (V_m - ek - 594.31))) / (1 + exp((-0.5143) * (V_m - ek + 4.753)))
  kiss = aki / (aki + bki)
  I_ki = 1 * 0.35 * sqrt(Ko / 5.4) * kiss * (V_m - ek)
Component I_ClCa
  I_ClCa_junc = Fjunc * GClCa / (1 + KdClCa / Ca_j) * (V_m - ecl)
  I_ClCa_sl = Fsl * GClCa / (1 + KdClCa / Ca_sl) * (V_m - ecl)
  I_ClCa = I_ClCa_junc + I_ClCa_sl
  I_Clbk = GClB * (V_m - ecl)
Component I_Ca
  values: d = 7.17566e-06, f = 1.00068, f_Ca_Bj = 0.0242199, f_Ca_Bsl = 0.0145261
  fss = 1 / (1 + exp((V_m + 35) / 9)) + 0.6 / (1 + exp((50 - V_m) / 20))
  dss = 1 / (1 + exp((-(V_m + 5)) / 6))
  taud = 1 * dss * (1 - exp((-(V_m + 5)) / 6)) / (0.035 * (V_m + 5))
  tauf = 1 / (0.0197 * exp(-(0.0337 * (V_m + 14.5))^2) + 0.02)
  d(d)/dtime = (dss - d) / taud
  d(f)/dtime = (fss - f) / tauf
  d(f_Ca_Bj)/dtime = 1.7 * Ca_j / 1 * (1 - f_Ca_Bj) - 0.0119 * f_Ca_Bj
  d(f_Ca_Bsl)/dtime = 1.7 * Ca_sl / 1 * (1 - f_Ca_Bsl) - 0.0119 * f_Ca_Bsl
  fcaCaMSL = 0
  fcaCaj = 0
  ibarca_j = pCa * 4 * V_m * Frdy * FoRT * (0.341 * Ca_j * exp(2 * V_m * FoRT) - 0.341 * Cao) / (exp(2 * V_m * FoRT) - 1)
  ibarca_sl = pCa * 4 * V_m * Frdy * FoRT * (0.341 * Ca_sl * exp(2 * V_m * FoRT) - 0.341 * Cao) / (exp(2 * V_m * FoRT) - 1)
  ibark = pK * V_m * Frdy * FoRT * (0.75 * K_i * exp(V_m * FoRT) - 0.75 * Ko) / (exp(V_m * FoRT) - 1)
  ibarna_j = pNa * V_m * Frdy * FoRT * (0.75 * Na_j * exp(V_m * FoRT) - 0.75 * Nao) / (exp(V_m * FoRT) - 1)
  ibarna_sl = pNa * V_m * Frdy * FoRT * (0.75 * Na_sl * exp(V_m * FoRT) - 0.75 * Nao) / (exp(V_m * FoRT) - 1)
  I_Ca_junc = Fjunc_CaL * ibarca_j * d * f * (1 - f_Ca_Bj + fcaCaj) * Q10CaL^Qpow * 0.45 * 1
  I_Ca_sl = Fsl_CaL * ibarca_sl * d * f * (1 - f_Ca_Bsl + fcaCaMSL) * Q10CaL^Qpow * 0.45 * 1
  I_Ca = I_Ca_junc + I_Ca_sl
  I_CaK = ibark * d * f * (Fjunc_CaL * (fcaCaj + 1 - f_Ca_Bj) + Fsl_CaL * (fcaCaMSL + 1 - f_Ca_Bsl)) * Q10CaL^Qpow * 0.45 * 1
  I_CaNa_junc = Fjunc_CaL * ibarna_j * d * f * (1 - f_Ca_Bj + fcaCaj) * Q10CaL^Qpow * 0.45 * 1
  I_CaNa_sl = Fsl_CaL * ibarna_sl * d * f * (1 - f_Ca_Bsl + fcaCaMSL) * Q10CaL^Qpow * 0.45 * 1
  I_CaNa = I_CaNa_junc + I_CaNa_sl
  I_Catot = I_Ca + I_CaK + I_CaNa
Component I_NCX
  Ka_junc = 1 / (1 + (Kdact / Ca_j)^2)
  Ka_sl = 1 / (1 + (Kdact / Ca_sl)^2)
  s1_junc = exp(nu * V_m * FoRT) * Na_j^3 * Cao
  s1_sl = exp(nu * V_m * FoRT) * Na_sl^3 * Cao
  s2_junc = exp((nu - 1) * V_m * FoRT) * Nao^3 * Ca_j
  s3_junc = KmCai * Nao^3 * (1 + (Na_j / KmNai)^3) + KmNao^3 * Ca_j * (1 + Ca_j / KmCai) + KmCao * Na_j^3 + Na_j^3 * Cao + Nao^3 * Ca_j
  s2_sl = exp((nu - 1) * V_m * FoRT) * Nao^3 * Ca_sl
  s3_sl = KmCai * Nao^3 * (1 + (Na_sl / KmNai)^3) + KmNao^3 * Ca_sl * (1 + Ca_sl / KmCai) + KmCao * Na_sl^3 + Na_sl^3 * Cao + Nao^3 * Ca_sl
  I_ncx_junc = Fjunc * IbarNCX * Q10NCX^Qpow * Ka_junc * (s1_junc - s2_junc) / s3_junc / (1 + ksat * exp((nu - 1) * V_m * FoRT))
  I_ncx_sl = Fsl * IbarNCX * Q10NCX^Qpow * Ka_sl * (s1_sl - s2_sl) / s3_sl / (1 + ksat * exp((nu - 1) * V_m * FoRT))
  I_ncx = I_ncx_junc + I_ncx_sl
Component I_PCa
  I_pca_junc = Fjunc * Q10SLCaP^Qpow * IbarSLCaP * Ca_j^1.6 / (KmPCa^1.6 + Ca_j^1.6)
  I_pca_sl = Fsl * Q10SLCaP^Qpow * IbarSLCaP * Ca_sl^1.6 / (KmPCa^1.6 + Ca_sl^1.6)
  I_pca = I_pca_junc + I_pca_sl
Component I_CaBK
  I_cabk_junc = Fjunc * GCaB * (V_m - eca_junc)
  I_cabk_sl = Fsl * GCaB * (V_m - eca_sl)
  I_cabk = I_cabk_junc + I_cabk_sl
Component SR_Fluxes
  values: Ry_Rr = 0.888433 mM, Ry_Ro = 8.15663e-07 mM, Ry_Ri = 1.02427e-07 mM
  MaxSR = 15
  MinSR = 1
  kCaSR = MaxSR - (MaxSR - MinSR) / (1 + (ec50SR / Ca_sr)^2.5)
  koSRCa = koCa / kCaSR
  kiSRCa = kiCa * kCaSR
  RI = 1 - Ry_Rr - Ry_Ro - Ry_Ri
  d(Ry_Rr)/dtime = kim * RI - kiSRCa * Ca_j * Ry_Rr - (koSRCa * Ca_j^2 * Ry_Rr - kom * Ry_Ro)
  d(Ry_Ro)/dtime = koSRCa * Ca_j^2 * Ry_Rr - kom * Ry_Ro - (kiSRCa * Ca_j * Ry_Ro - kim * Ry_Ri)
  d(Ry_Ri)/dtime = kiSRCa * Ca_j * Ry_Ro - kim * Ry_Ri - (kom * Ry_Ri - koSRCa * Ca_j^2 * RI)
  J_SRCarel = ks * Ry_Ro / 1 * (Ca_sr - Ca_j)
  J_serca = Q10SRCaP^Qpow * Vmax_SRCaP * ((Ca_i / Kmf)^hillSRCaP - (Ca_sr / Kmr)^hillSRCaP) / (1 + (Ca_i / Kmf)^hillSRCaP + (Ca_sr / Kmr)^hillSRCaP)
  J_SRleak = 5.348e-06 * (Ca_sr - Ca_j)
Component Na_Buffers
  values: Na_Bj = 3.53989 mM, Na_Bsl = 0.772085 mM
  d(Na_Bj)/dtime = dNa_Bj_dt
  dNa_Bj_dt = kon_na * Na_j * (Bmax_Naj - Na_Bj) - koff_na * Na_Bj
  d(Na_Bsl)/dtime = dNa_Bsl_dt
  dNa_Bsl_dt = kon_na * Na_sl * (Bmax_Nasl - Na_Bsl) - koff_na * Na_Bsl
Component Cytosolic_Ca_Buffers
  values: Tn_CL = 0.00877319 mM, Tn_CHc = 0.107828 mM, Tn_CHm = 0.01524 mM, CaM = 0.000291192 mM, Myo_c = 0.00129875 mM, Myo_m = 0.138198 mM, SRB = 0.00214316 mM
  d(Tn_CL)/dtime = kon_tncl * Ca_i * (Bmax_TnClow - Tn_CL) - koff_tncl * Tn_CL
  d(Tn_CHc)/dtime = kon_tnchca * Ca_i * (Bmax_TnChigh - Tn_CHc - Tn_CHm) - koff_tnchca * Tn_CHc
  d(Tn_CHm)/dtime = kon_tnchmg * Mgi * (Bmax_TnChigh - Tn_CHc - Tn_CHm) - koff_tnchmg * Tn_CHm
  d(CaM)/dtime = kon_cam * Ca_i * (Bmax_CaM - CaM) - koff_cam * CaM
  d(Myo_c)/dtime = kon_myoca * Ca_i * (Bmax_myosin - Myo_c - Myo_m) - koff_myoca * Myo_c
  d(Myo_m)/dtime = kon_myomg * Mgi * (Bmax_myosin - Myo_c - Myo_m) - koff_myomg * Myo_m
  d(SRB)/dtime = kon_sr * Ca_i * (Bmax_SR - SRB) - koff_sr * SRB
  J_CaB_cytosol = kon_tncl * Ca_i * (Bmax_TnClow - Tn_CL) - koff_tncl * Tn_CL + kon_tnchca * Ca_i * (Bmax_TnChigh - Tn_CHc - Tn_CHm) - koff_tnchca * Tn_CHc + kon_tnchmg * Mgi * (Bmax_TnChigh - Tn_CHc - Tn_CHm) - koff_tnchmg * Tn_CHm + kon_cam * Ca_i * (Bmax_CaM - CaM) - koff_cam * CaM + kon_myoca * Ca_i * (Bmax_myosin - Myo_c - Myo_m) - koff_myoca * Myo_c + kon_myomg * Mgi * (Bmax_myosin - Myo_c - Myo_m) - koff_myomg * Myo_m + kon_sr * Ca_i * (Bmax_SR - SRB) - koff_sr * SRB
Component Junctional_and_SL_Ca_Buffers
  values: SLL_j = 0.00956636 mM, SLL_sl = 0.111036 mM, SLH_j = 0.00734789 mM, SLH_sl = 0.0729738 mM
  d(SLL_j)/dtime = kon_sll * Ca_j * (Bmax_SLlowj - SLL_j) - koff_sll * SLL_j
  d(SLL_sl)/dtime = kon_sll * Ca_sl * (Bmax_SLlowsl - SLL_sl) - koff_sll * SLL_sl
  d(SLH_j)/dtime = kon_slh * Ca_j * (Bmax_SLhighj - SLH_j) - koff_slh * SLH_j
  d(SLH_sl)/dtime = kon_slh * Ca_sl * (Bmax_SLhighsl - SLH_sl) - koff_slh * SLH_sl
  J_CaB_junction = kon_sll * Ca_j * (Bmax_SLlowj - SLL_j) - koff_sll * SLL_j + kon_slh * Ca_j * (Bmax_SLhighj - SLH_j) - koff_slh * SLH_j
  J_CaB_sl = kon_sll * Ca_sl * (Bmax_SLlowsl - SLL_sl) - koff_sll * SLL_sl + kon_slh * Ca_sl * (Bmax_SLhighsl - SLH_sl) - koff_slh * SLH_sl
Component SR_Ca_Concentrations
  values: Csqn_b = 1.24299 mM, Ca_sr = 0.01 mM
  d(Csqn_b)/dtime = kon_csqn * Ca_sr * (Bmax_Csqn - Csqn_b) - koff_csqn * Csqn_b
  d(Ca_sr)/dtime = J_serca - (J_SRleak * Vmyo / Vsr + J_SRCarel) - (kon_csqn * Ca_sr * (Bmax_Csqn - Csqn_b) - koff_csqn * Csqn_b)
Component Na_Concentrations
  values: Na_j = 9.06 mM, Na_sl = 9.06 mM, Na_i = 9.06 mM
  I_Na_tot_junc = I_Na_junc + I_nabk_junc + 3 * I_ncx_junc + 3 * I_nak_junc + I_CaNa_junc
  I_Na_tot_sl = I_Na_sl + I_nabk_sl + 3 * I_ncx_sl + 3 * I_nak_sl + I_CaNa_sl
  I_Na_tot_sl2 = 3 * I_ncx_sl + 3 * I_nak_sl + I_CaNa_sl
  I_Na_tot_junc2 = 3 * I_ncx_junc + 3 * I_nak_junc + I_CaNa_junc
  d(Na_j)/dtime = (-I_Na_tot_junc) * Cmem / (Vjunc * Frdy) + J_na_juncsl / Vjunc * (Na_sl - Na_j) - dNa_Bj_dt
  d(Na_sl)/dtime = (-I_Na_tot_sl) * Cmem / (Vsl * Frdy) + J_na_juncsl / Vsl * (Na_j - Na_sl) + J_na_slmyo / Vsl * (Na_i - Na_sl) - dNa_Bsl_dt
  d(Na_i)/dtime = J_na_slmyo / Vmyo * (Na_sl - Na_i)
Component K_Concentration
  values: K_i = 120 mM
  I_K_tot = I_to + I_kr + I_ks + I_ki - 2 * I_nak + I_CaK + I_kp
  d(K_i)/dtime = 0
Component Ca_Concentrations
  values: Ca_j = 0.000173748 mM, Ca_sl = 0.000103181 mM, Ca_i = 8.5974e-05 mM
  I_Ca_tot_junc = I_Ca_junc + I_cabk_junc + I_pca_junc - 2 * I_ncx_junc
  I_Ca_tot_sl = I_Ca_sl + I_cabk_sl + I_pca_sl - 2 * I_ncx_sl
  d(Ca_j)/dtime = (-I_Ca_tot_junc) * Cmem / (Vjunc * 2 * Frdy) + J_ca_juncsl / Vjunc * (Ca_sl - Ca_j) - J_CaB_junction + J_SRCarel * Vsr / Vjunc + J_SRleak * Vmyo / Vjunc
  d(Ca_sl)/dtime = (-I_Ca_tot_sl) * Cmem / (Vsl * 2 * Frdy) + J_ca_juncsl / Vsl * (Ca_j - Ca_sl) + J_ca_slmyo / Vsl * (Ca_i - Ca_sl) - J_CaB_sl
  d(Ca_i)/dtime = (-J_serca) * Vsr / Vmyo - J_CaB_cytosol + J_ca_slmyo / Vmyo * (Ca_sl - Ca_i)
Component membrane_potential
  values: V_m = -80.9763 mV
  I_Na_tot = I_Na_tot_junc + I_Na_tot_sl
  I_Cl_tot = I_ClCa + I_Clbk
  I_Ca_tot = I_Ca_tot_junc + I_Ca_tot_sl
  I_tot = I_Na_tot + I_Cl_tot + I_Ca_tot + I_K_tot
  d(V_m)/dtime = -(I_tot - I_app)

This is A novel computational model of the human ventricular action potential and Ca transient (CellML model, repository CardiacModelling/APD90_ex_vivo_vs_in_silico).

Publication: PMID 19835882

This CellML model is part of a CellML 1.1 model, this segment contains all the model equations describing cellular species. It is imported by smaller CellML models which describe different voltage protocols, and does not run as a standalone model. The units are consistent throughout.
ABSTRACT: We have developed a detailed mathematical model for Ca handling and ionic currents in the human ventricular myocyte. Our aims were to: (1) simulate basic excitation-contraction coupling phenomena; (2) use realistic repolarizing K current densities; (3) reach steady-state. The model relies on the framework of the rabbit myocyte model previously developed by our group, with subsarcolemmal and junctional compartments where ion channels sense higher [Ca] vs. bulk cytosol. Ion channels and transporters have been modeled on the basis of the most recent experimental data from human ventricular myocytes. Rapidly and slowly inactivating components of I(to) have been formulated to differentiate between endocardial and epicardial myocytes. Transmural gradients of Ca handling proteins and Na pump were also simulated. The model has been validated against a wide set of experimental data including action potential duration (APD) adaptation and restitution, frequency-dependent increase in Ca transient peak and [Na](i). Interestingly, Na accumulation at fast heart rate is a major determinant of APD shortening, via outward shifts in Na pump and Na-Ca exchange currents. We investigated the effects of blocking K currents on APD and repolarization reserve: I(Ks) block does not affect the former and slightly reduces the latter; I(K1) blockade modestly increases APD and more strongly reduces repolarization reserve; I(Kr) blockers significantly prolong APD, an effect exacerbated as pacing frequency is decreased, in good agreement with experimental results in human myocytes. We conclude that this model provides a useful framework to explore excitation-contraction coupling mechanisms and repolarization abnormalities at the single myocyte level.
The original paper reference is cited below:
A novel computational model of the human ventricular action potential and Ca transient, Eleonora Grandi, Francesco S. Pasqualini, Donald M. Bers, 2010, Journal of Molecular and Cellular Cardiology, volume 48, 112-121. PubMed ID: 19835882